CDC42EP3 (CDC42 effector protein (Rho GTPase binding) 3)
Signalling relations curated in SPIKE. Organism: Homo sapiens.

- Member of: BORG (family)
- Interacts with: CDC42EP3 (Y2H) [PMID 16189514]; CDC42EP3 (Y2H) [PMID 16189514]; UMPS (IP) [PMID 16169070]; CDC42 (IP) [PMID 16189514]